Role and mechanisms of gut microbiota in diabetic nephropathy, diabetic retinopathy and cardiovascular diseases
The role and mechanisms of gut microbiota in diabetic nephropathy, diabetic retinopathy and cardiovascular diseases. Qiulan Lv, et al. Front Microbiol. 2022;13:977187. PMC9433831, F2

Mechanisms of gut microbiota in regulation of intestinal barrier integrity. During T2DM and the relate complication, disturbed gut microbiota result in overgrowth of pathogenic bacterium, increased LPS and aberrant metabolites. The microbe-associated molecular patterns (MAMPs) and detrimental metabolites activate TLRs or NODs signaling pathway, change intestinal immune landscape toward a pro-inflammatory phenotype by overproducing of pro-inflammatory cytokines, such as tumor necrosis factor α (TNFα), Interleukin-1β (IL-1β) and interferon (IFN)-γ, coupled with a loss in barrier protective cytokines interleukin (IL)-17, IL-22 and epithelial mucin. All these contribute to the degradation of epithelial tight junction proteins and increased intestinal permeability. Compromised intestinal barrier leads to abnormal influx of immune-stimulatory microbial products and systemic spread of enteric pathogens and LPS in metabolic tissues.
